Reaction: Pyridoxal phosphate + apo-DDC <-> holo-DDC (SABIO-RK)

Homo sapiens: aromatic-L-amino-acid decarboxylase (EC 4.1.1.28), DDC (P20711). Source: Molecular insights into the pathogenicity of variants associated with the aromatic amino acid decarboxylase deficiency (PMID 21541720).
  - apo-DDC + Pyridoxal phosphate => holo-DDC
  - Pyridoxal phosphate + apo-DDC => holo-DDC